A biochemical reaction

Equation:
3-Methoxy-4-hydroxyphenylglycolaldehyde + NADP+ + H2O <=> 3-Methoxy-4-hydroxymandelate + NADPH + H+

Compounds:
* H2O (C00001, H2O)
* NADPH (C00005, C21H30N7O17P3)
* NADP+ (C00006, C21H29N7O17P3)
* H+ (C00080, H)
* 3-Methoxy-4-hydroxyphenylglycolaldehyde (C05583, C9H10O4)
* 3-Methoxy-4-hydroxymandelate (C05584, C9H10O5)

Substrate-product pairs:
* NADPH / NADP+ (RC00001)
* 3-Methoxy-4-hydroxyphenylglycolaldehyde / 3-Methoxy-4-hydroxymandelate (RC00242)

Pathways:
* Tyrosine metabolism (map00350)
* Metabolic pathways (map01100)

This reaction is 3-methoxy-4-hydroxyphenylglycolaldehyde:NADP+ oxidoreductase.
KEGG reaction R04892

Enzymes:
* aldehyde dehydrogenase [NAD(P)+] (EC 1.2.1.5)

Orthologs:
* aldehyde dehydrogenase (NAD(P)+) (ALDH3, K00129): human ALDH3A1, ALDH1A3, ALDH3B1, ALDH3B2

Comment:
* see R04891 (NADH)
